Published model iRS1597: Selenocompound metabolism
Organism: Arabidopsis thaliana
6 reactions and 7 genes.
The model file names no subsystems; reactions are grouped by the subsystem or pathway that their identifiers have in BiGG, VMH, KEGG or MetaCyc, so a group may be only a fragment of its pathway.

reaction | equation | compartment | EC | gene rule | PMID
S-Adenosyl-L-methionine:L-methionine S-methyltransferase | S-Adenosyl-L-homocysteine + Se-Methylselenomethionine -> S-Adenosyl-L-methionine + Selenomethionine | cytoplasm | - | MMT [AT5G49810] | -
Selenomethionine:tRNAMet ligase (AMP-forming) | Diphosphate + AMP + H+ + Selenomethionyl-tRNA(Met) -> ATP + tRNA(Met) + Selenomethionine | cytoplasm | - | OVA1 [AT3G55400] or AT4G13780 | -
ATP:sulfate adenylyltransferase | Diphosphate + H+ + Adenylylselenate <-> ATP + Selenate | cytoplasm | - | APS3 [AT4G14680] or APS4 [AT5G43780] | -
Selenocystathionine L-homocysteine-lyase (deaminating) | NH3 + Pyruvate + Selenohomocysteine -> H2O + Selenocystathionine | cytoplasm | - | CBL [AT3G57050] | -
O-Phosphorylhomoserine succinate-lyase (adding cysteine) | Selenocysteine + O-Phosphorylhomoserine -> Orthophosphate + Selenocystathionine | cytoplasm | - | MTO1 [AT3G01120] | -
O-Succinyl-L-homoserine succinate-lyase (adding cysteine) | Selenocysteine + O-Succinylhomoserine -> Succinate + H+ + Selenocystathionine | cytoplasm | - | MTO1 [AT3G01120] | -